Serine/threonine-protein kinase H1 (gene PSKH1, UniProt Q0V7M1, BMDBP01204)

Organism: Bos taurus
Type: enzyme
EC: 2.7.11.1
General function: Involved in ATP binding
Specific function: May be a SFC-associated serine kinase (splicing factor compartment-associated serine kinase) with a role in intranuclear SR protein (non-snRNP splicing factors containing a serine/arginine-rich domain) trafficking and pre-mRNA processing.

Associated metabolites:
ADP